methyl-Co(III)-[dimethylamine-specific corrinoid protein] (cpd42097) in ModelSEED biochemistry

Formed in:
- H+ + (CH3)2NH + Co(I)-[dimethylamine-specific corrinoid protein] <=> Methanamine + methyl-Co(III)-[dimethylamine-specific corrinoid protein] (rxn51336)
Consumed in:
- CoM + methyl-Co(III)-[dimethylamine-specific corrinoid protein] <=> H+ + Methyl CoM + Co(I)-[dimethylamine-specific corrinoid protein] (rxn52042)